EC 2.3.1.256: N-terminal methionine N(alpha)-acetyltransferase NatC

Reaction catalysed:
- N-terminal L-methionyl-L-leucyl-[protein] + acetyl-CoA = N-terminal N(alpha)-acetyl-L-methionyl-L-leucyl-[protein] + CoA + H(+)
- N-terminal L-methionyl-L-isoleucyl-[protein] + acetyl-CoA = N-terminal N(alpha)-acetyl-L-methionyl-L-isoleucyl-[protein] + CoA + H(+)
- N-terminal L-methionyl-L-phenylalanyl-[protein] + acetyl-CoA = N-terminal N(alpha)-acetyl-L-methionyl-L-phenylalanyl-[protein] + CoA + H(+)
- N-terminal L-methionyl-L-tryptophyl-[protein] + acetyl-CoA = N-terminal N(alpha)-acetyl-L-methionyl-L-tryptophyl-[protein] + CoA + H(+)
- N-terminal L-methionyl-L-tyrosyl-[protein] + acetyl-CoA = N-terminal N(alpha)-acetyl-L-methionyl-L-tyrosyl-[protein] + CoA + H(+)
Comments:
- N-terminal-acetylases (NATs) catalyze the covalent attachment of an acetyl moiety from acetyl-CoA to the free alpha-amino group at the N-terminus of a protein.
- This irreversible modification neutralizes the positive charge at the N-terminus and makes the N-terminal residue larger and more hydrophobic, and may also play a role in membrane targeting and gene silencing.
- The NatC complex is found in all eukaryotic organisms, and specifically targets N-terminal L-methionine residues attached to bulky hydrophobic residues at the second position, including Leu, Ile, Phe, Trp, and Tyr residues.
- Formerly EC 2.3.1.88.
Class: Transferases (EC 2.-.-.-) > Acyltransferases (EC 2.3.-.-) > Transferring groups other than amino-acyl groups (EC 2.3.1.-)
Rhea reactions: N-terminal L-methionyl-L-leucyl-[protein] + acetyl-CoA = N-terminal N(alpha)-acetyl-L-methionyl-L-leucyl-[protein] + CoA + H(+) (RHEA:50520); N-terminal L-methionyl-L-isoleucyl-[protein] + acetyl-CoA = N-terminal N(alpha)-acetyl-L-methionyl-L-isoleucyl-[protein] + CoA + H(+) (RHEA:50524); N-terminal L-methionyl-L-phenylalanyl-[protein] + acetyl-CoA = N-terminal N(alpha)-acetyl-L-methionyl-L-phenylalanyl-[protein] + CoA + H(+) (RHEA:50528); N-terminal L-methionyl-L-tyrosyl-[protein] + acetyl-CoA = N-terminal N(alpha)-acetyl-L-methionyl-L-tyrosyl-[protein] + CoA + H(+) (RHEA:50532); N-terminal L-methionyl-L-tryptophyl-[protein] + acetyl-CoA = N-terminal N(alpha)-acetyl-L-methionyl-L-tryptophyl-[protein] + CoA + H(+) (RHEA:50560)

Swiss-Prot proteins (7 in 7 organisms):
- Arabidopsis thaliana (Mouse-ear cress): MAK3 (O80438)
- Drosophila melanogaster (Fruit fly): Naa30A (Q95RC0)
- Homo sapiens (Human): NAA30 (Q147X3)
- Mus musculus (Mouse): Naa30 (Q8CES0)
- Saccharomyces cerevisiae (strain ATCC 204508 / S288c) (Baker's yeast): MAK3 (Q03503)
- Schizosaccharomyces pombe (strain 972 / ATCC 24843) (Fission yeast): naa30 (O74311)
- Xenopus laevis (African clawed frog): naa30 (Q0IHH1)
